GBA1
Organism: Homo sapiens
Identifier: P04062
Protein name: Lysosomal acid glucosylceramidase

Regulation collected from pathway and interaction resources:
1. PSAP (Prosaposin) activates GBA1 [HPRD, KEGG-MEDICUS, SPIKE; PMID 7613473, 16713569]
2. ACSS2 (Acetyl-coenzyme A synthetase, cytoplasmic) induces transcription of GBA1 [SIGNOR; PMID 28552616]
3. AR (Androgen receptor) regulates transcription of GBA1 [HTRIdb; PMID 20610535]
4. ETV4 (ETS translocation variant 4) induces transcription of GBA1 [GEREDB, TRRUST, DoRothEA confidence D; PMID 9272862]
5. TFEB (Transcription factor EB) induces transcription of GBA1 [SIGNOR; PMID 28552616]
6. Transcription factors without a cited paper, each regulates transcription of GBA1: JUN [HOCOMOCO, RegNetwork, TRED, DoRothEA confidence C]
7. Binding partners, no direction known: SNCA [BioGRID, HINT; PMID 23266198, 21653695]

Intercellular roles and location: intracellular, receptor, transmembrane